PerR regulon
Bacteroides cellulosilyticus DSM 14838, RegPrecise 3

Biological process: Peroxide stress response; Oxidative stress response
Effector: Hydrogen peroxide
Regulator family: FUR
Regulator locus tag: BACCELL_05678
Regulog: PerR - Bacteroidaceae
Regulator type: Transcription factor
Regulation mode: repressor
Size: 9 genes in 4 operons
Method: comparative genomics reconstruction; positions are relative to the first gene's start codon

Regulated operons:
- BT1211-cydA-cydB. Site: ATATTTGTAATGATTATAAATTT at -29 (score 6.5). Genes: BT1211 (BACCELL_04244): hypothetical protein; cydA (BACCELL_04245): Cytochrome d ubiquinol oxidase subunit I (EC 1.10.3.-); cydB (BACCELL_04246): Cytochrome d ubiquinol oxidase subunit II (EC 1.10.3.-).
- ftn. Site: ACTTTTGTAATGATTTCAAATTA at -40 (score 5.8). Genes: ftn (BACCELL_00354): Ferritin.
- acn-icd-gltA. Site: TAATTTGTAATCTTTACAATATT at -47 (score 6.1). Genes: acn (BACCELL_00993): Aconitate hydratase (EC 4.2.1.3); icd (BACCELL_00994): Isocitrate dehydrogenase [NADP] (EC 1.1.1.42); gltA (BACCELL_00995): Citrate synthase (si) (EC 2.3.3.1).
- perR-rbr. Site: AAAAATGTAATTATTACAAGTTT at -36 (score 6.6). Genes: perR (BACCELL_05678): Peroxide stress regulator PerR, Fur family; rbr (BACCELL_05679): Rubrerythrin.
